# Bebtelovimab (USAN)
KEGG drug D12174

Properties
* Formula: C6386H9950N1684O2009S42
* Exact mass: 143717.6462
* Mol weight: 143806.22
* Type: Peptide Monoclonal antibody
* Sequence: (Heavy chain) QITLKESGPT LVKPTQTLTL TCTFSGFSLS ISGVGVGWLR QPPGKALEWL ALIYWDDDKR YSPSLKSRLT ISKDTSKNQV VLKMTNIDPV DTATYYCAHH SISTIFDHWG QGTLVTVSSA STKGPSVFPL APSSKSTSGG TAALGCLVKD YFPEPVTVSW NSGALTSGVH TFPAVLQSSG LYSLSSVVTV PSSSLGTQTY ICNVNHKPSN TKVDKRVEPK SCDKTHTCPP CPAPELLGGP SVFLFPPKPK DTLMISRTPE VTCVVVDVSH EDPEVKFNWY VDGVEVHNAK TKPREEQYNS TYRVVSVLTV LHQDWLNGKE YKCKVSNKAL PAPIEKTISK AKGQPREPQV YTLPPSREEM TKNQVSLTCL VKGFYPSDIA VEWESNGQPE NNYKTTPPVL DSDGSFFLYS KLTVDKSRWQ QGNVFSCSVM HEALHNHYTQ KSLSLSPGK (Light chain) QSALTQPASV SGSPGQSITI SCTATSSDVG DYNYVSWYQQ HPGKAPKLMI FEVSDRPSGI SNRFSGSKSG NTASLTISGL QAEDEADYYC SSYTTSSAVF GGGTKLTVLG QPKAAPSVTL FPPSSEELQA NKATLVCLIS DFYPGAVTVA WKADSSPVKA GVETTTPSKQ SNNKYAASSY LSLTPEQWKS HRSYSCQVTH EGSTVEKTVA PTECS (Disulfide bridge: H22-H97, H146-H202, H222-L214, H228-H'228, H231-H'231, H263-H323, H369-H427, H'22-H'97, H'146-H'202, H'222-L'214, H'263-H'323, H'369-H'427, L22-L90, L137-L196, L'22-L'90, L'137-L'196)

Efficacy
* Antiviral

Diseases
* Coronavirus disease 2019

Targets
* SARS-CoV-2 spike glycoprotein

Pathways of the targets
* Viral genome structure (ko03230)
* Coronavirus disease (ko05171)

Class
* Antiviral
* DG03174  Anti-SARS-CoV-2 agent

Classification
* Drug groups > Antiviral > DG03174  Anti-SARS-CoV-2 agent
* Drug classes > Antiviral > DG03174  Anti-SARS-CoV-2 agent
* Antimicrobials > Antivirals > Entry, fusion or uncoating inhibitor > Coronavirus spike protein
* New drug approvals in the USA [br08319.html] > New molecular entities and new therapeutic biological products
* New drug approvals in the USA, Europe and Japan [br08328.html] > Approval dates by FDA, EMA and PMDA

Comment
* Treatment of SARS-CoV-2 infection

Cross-references
* CAS: 2578319-11-4
* PubChem: 497620587
